MNXR175945: RXN-11176.c

Reaction: PqqA-Proteins-with-linked-Glu-Tyr (MNXM727714) = PqqA-Proteins (MNXM732469)
Not balanced or not checked.
Compounds:
- PqqA-Proteins-with-linked-Glu-Tyr (MNXM727714; seedM:cpd27909), C20H20N5O8*5, charge 0, SMILES [*][NH2+][C@H]1CC(C(=O)[O-])C2=CC(=CC=C2O)C[C@@H](C([*])=O)NC(=O)[C@H]([*])NC(=O)[C@H]([*])NC(=O)[C@H]([*])NC1=O
- PqqA-Proteins (MNXM732469; seedM:cpd27908), C20H22N5O8*5, charge 0, SMILES [*][NH2+][C@@H](CCC(=O)[O-])C(=O)N[C@@H]([*])C(=O)N[C@@H]([*])C(=O)N[C@@H]([*])C(=O)N[C@@H](CC1=CC=C(O)C=C1)C([*])=O

The same reaction in each source database:
- ModelSEED rxn21461 (RXN-11176.c): PqqA-Proteins = 2 H+ + PqqA-Proteins-with-linked-Glu-Tyr
